Regulon: pmrA regulon
Species: Pseudomonas aeruginosa PAO1
Database: Abasy Atlas
Regulator gene: PA4776, two-component regulator system response regulator PmrA

Activated targets (10):
- PA3559, nucleotide sugar dehydrogenase: strong evidence
- arnT (PA3556), 4-amino-4-deoxy-L-arabinose transferase: strong evidence
- pmrB (PA4777), two-component regulator system signal sensor kinase PmrB: strong evidence
- pmrA (PA4776), two-component regulator system response regulator PmrA: strong evidence
- arnC (PA3553), protein ArnC: strong evidence
- arnB (PA3552), UDP-4-amino-4-deoxy-L-arabinose--oxoglutarate aminotransferase: strong evidence
- arnA (PA3554), bifunctional UDP-glucuronic acid decarboxylase/UDP-4-amino-4-deoxy-L-arabinose formyltransferase: strong evidence
- arnF (PA3558), hypothetical protein: strong evidence
- arnE (PA3557), protein ArnE: strong evidence
- arnD (PA3555), protein ArnD: strong evidence
